D-alanine degradation in Citrobacter koseri (strain ATCC BAA-895 / CDC 4225-83 / SGSC4696)

Class: Amino-acid degradation

Sub-pathway: NH(3) and pyruvate from D-alanine
Step 1 of 1: D-amino acid dehydrogenase, gene dadA (CKO_01193), UniProt A8AFS0, EC 1.4.99.-
  a D-alpha-amino acid + A + H2O = a 2-oxocarboxylate + AH2 + NH4(+) [RHEA:18125]
  Cofactors: FAD
  Function: Oxidative deamination of D-amino acids.
